Organism: Shewanella frigidimarina NCIMB 400
Source: RegPrecise 3
Regulator type: Transcription factor
Regulation mode: repressor
Size: 9 genes in 4 operons
Method: comparative genomics reconstruction; positions are relative to the first gene's start codon

Regulated operons:
Operon malZ-glcP
  Sites: TATGCATACGTATTCAAC at -296 (score 6); TTTGCATACGTATGCAGG at -147 (score 6.2)
  malZ (Sfri_1788): Maltodextrin glucosidase (EC 3.2.1.20)
  glcP (Sfri_1789): Predicted glucose transporter in maltodextrin utilization gene cluster
Operon omp(Mal)-trpH-susA-amy2
  Sites: CCTGCATACGTATGCAAA at -375 (score 6.2); GTTGAATACGTATGCATA at -226 (score 6)
  omp(Mal) (Sfri_1787): Predicted maltose-specific TonB-dependent receptor
  trpH (Sfri_1786): Tryptophan halogenase
  susA (Sfri_1785): Neopullulanase (EC 3.2.1.135)
  amy2 (Sfri_1784): Alpha-amylase (EC 3.2.1.1)
Operon malT-cga
  Site: CATGAATACGTATGTAGT at -353 (score 5.6)
  malT (Sfri_1776): Predicted maltose transporter MalT
  cga (Sfri_1775): Glucoamylase (EC 3.2.1.3)
Operon susB
  Site: ACTGAATACGTATGCAAA at -92 (score 6.1)
  susB (Sfri_1777): Alpha-glucosidase (EC 3.2.1.20)

Regulon: MalR regulon
Biological process: Maltodextrin utilization
Effector: Maltose
Regulator family: LacI
Regulator locus tag: Sfri_1772
Regulog: MalR - Shewanellaceae
